# (LRha)1 (Man)2
KEGG glycan G09460

## Properties
* Mass: 488.4
* Composition: (LRha)1 (Man)2

## Cross-references
* CCSD
* :
* 20995
* 31596
* 50380
* GlyTouCan:
* G87240IO
* JCGGDB:
* JCGG-STR014730
